Equation: 4-O-phospho-D-threonate + NAD(+) = dihydroxyacetone phosphate + CO2 + NADH
Left side:
- 4-O-phospho-D-threonate [4-O-phosphonato-D-threonate(3−)]: CHEBI:136590; formula C4H6O8P, charge -3; SMILES O=C([O-])[C@@H](O)[C@H](O)COP(=O)([O-])[O-]
- NAD(+) [NAD(1−)]: CHEBI:57540; formula C21H26N7O14P2, charge -1; SMILES NC(=O)c1ccc[n+]([C@@H]2O[C@H](COP(=O)([O-])OP(=O)([O-])OC[C@H]3O[C@@H](n4cnc5c(N)ncnc54)[C@H](O)[C@@H]3O)[C@@H](O)[C@H]2O)c1
Right side:
- dihydroxyacetone phosphate [glycerone phosphate(2−)]: CHEBI:57642; formula C3H5O6P, charge -2; SMILES O=C(CO)COP(=O)([O-])[O-]
- CO2 [carbon dioxide]: CHEBI:16526; formula CO2, charge 0; SMILES O=C=O
- NADH [NADH(2−)]: CHEBI:57945; formula C21H27N7O14P2, charge -2; SMILES NC(=O)C1=CN([C@@H]2O[C@H](COP(=O)([O-])OP(=O)([O-])OC[C@H]3O[C@@H](n4cnc5c(N)ncnc54)[C@H](O)[C@@H]3O)[C@@H](O)[C@H]2O)C=CC1
Reaction SMILES (left to right): O=C([O-])[C@@H](O)[C@H](O)COP(=O)([O-])[O-].NC(=O)C1=CC=C[N+]([C@@H]2O[C@H](COP(=O)([O-])OP(=O)([O-])OC[C@H]3O[C@@H](N4C=NC5=C4N=CN=C5N)[C@H](O)[C@@H]3O)[C@@H](O)[C@H]2O)=C1>>O=C(CO)COP(=O)([O-])[O-].O=C=O.NC(=O)C1=CN([C@@H]2O[C@H](COP(=O)([O-])OP(=O)([O-])OC[C@H]3O[C@@H](N4C=NC5=C4N=CN=C5N)[C@H](O)[C@@H]3O)[C@@H](O)[C@H]2O)C=CC1
Status: approved, chemically balanced.

Enzymes curated in Swiss-Prot (19 proteins, 19 organisms):
- Bordetella bronchiseptica (strain ATCC BAA-588 / NCTC 13252 / RB50) (Alcaligenes bronchisepticus): pdxA2 (A0A0H3LQK8; experimental; PMID:27402745)
- Cupriavidus necator (strain ATCC 17699 / DSM 428 / KCTC 22496 / NCIMB 10442 / H16 / Stanier 337) (Ralstonia eutropha): pdxA2 (Q0K4F5; experimental; PMID:27402745)
- Pectobacterium atrosepticum (strain SCRI 1043 / ATCC BAA-672) (Erwinia carotovora subsp. atroseptica): pdxA2 (Q6D0N8; experimental; PMID:27402745)
- Salmonella typhimurium (strain LT2 / SGSC1412 / ATCC 700720): pdxA2 (P58718; experimental; PMID:27402745)
- Bradyrhizobium diazoefficiens (strain JCM 10833 / BCRC 13528 / IAM 13628 / NBRC 14792 / USDA 110): pdxA2 (Q89NF3; by similarity)
- Clostridium botulinum (strain 657 / Type Ba4): pdxA (C3KYY3; by similarity)
- Clostridium botulinum (strain ATCC 19397 / Type A): pdxA (A7FVM3; by similarity)
- Clostridium botulinum (strain Hall / ATCC 3502 / NCTC 13319 / Type A): CBO2208 (A5I3X9; by similarity)
- Clostridium botulinum (strain Kyoto / Type A2): pdxA (C1FQK1; by similarity)
- Clostridium botulinum (strain Langeland / NCTC 10281 / Type F): pdxA (A7GFE5; by similarity)
- Clostridium botulinum (strain Loch Maree / Type A3): pdxA (B1KVV5; by similarity)
- Clostridium botulinum (strain Okra / Type B1): pdxA (B1IGV8; by similarity)
- Cutibacterium acnes (strain DSM 16379 / KPA171202) (Propionibacterium acnes): PPA0296 (Q6AB12; by similarity)
- Fusobacterium nucleatum subsp. nucleatum (strain ATCC 25586 / DSM 15643 / BCRC 10681 / CIP 101130 / JCM 8532 / KCTC 2640 / LMG 13131 / VPI 4355): FN0226 (Q8RGR0; by similarity)
- Halalkalibacterium halodurans (strain ATCC BAA-125 / DSM 18197 / FERM 7344 / JCM 9153 / C-125) (Bacillus halodurans): pdxA (Q9RC88; by similarity)
- Oceanobacillus iheyensis (strain DSM 14371 / CIP 107618 / JCM 11309 / KCTC 3954 / HTE831): OB1013 (Q8CUU4; by similarity)
- Rhizobium meliloti (strain 1021) (Ensifer meliloti) (Sinorhizobium meliloti): pdxA2 (Q92X16; by similarity)
- Salmonella typhi: pdxA2 (P58716; by similarity)
- Symbiobacterium thermophilum (strain DSM 24528 / JCM 14929 / IAM 14863 / T): STH2300 (Q3V818; by similarity)

Literature: PMID:27402745

Enzyme classification: EC 1.1.1.408, 4-phospho-D-threonate 3-dehydrogenase
Cross-references: MetaCyc RXN-18600; KEGG R11724
Comment: Multi-step reaction: RHEA:52400 and RHEA:52404
Rhea entry RHEA:52396.
